PRKRA: innate immunity interactions
Curated in InnateDB. Organism: Homo sapiens.

BMI1 physically associates with PRKRA (physical association). coimmunoprecipitation, epithelial cell, prostate gland, PMID 24457600